TOM complex (TOMM5, TOMM6, TOMM7, TOMM20, TOMM22, TOMM40, TOMM70), mitochondrial
Homo sapiens, CORUM

Most mitochondrial proteins are synthesized in the cytosol as preproteins and transported to the sub-mitochondrial compartments by the preprotein import machineries of the outer and inner mitochondrial membranes (TOM and TIM complex, respectively). hTom5 and hTom6 were newly identified as components of the complex together with hTom70, hTom20, hTom22, hTom40, and hTom7. Knockdown of Tom7, but not Tom5 and Tom6, strongly compromised stability of the TOM complex. Conversely, knockdown of hTom40 decreased the level of all small Tom proteins.

Synonyms: TOM (TOM5, TOM6, TOM7, TOM20, TOM22, TOM40, TOM70) complex; preprotein translocase complex
Functions: mitochondrion; mitochondrial outer membrane; mitochondrial outer membrane translocase complex; protein targeting to mitochondrion; mitochondrial transport; protein import into mitochondrial intermembrane space; protein-containing complex assembly; mitochondrial outer membrane translocase complex assembly
Cell line: HeLa cells
Purification: coimmunoprecipitation; fluorescence technology; blue native page
Reference: PMID 18331822

Subunits (7):
- TOMM70 (translocase of outer mitochondrial membrane 70): Mitochondrial import receptor subunit TOM70
- TOMM5 (translocase of outer mitochondrial membrane 5): Mitochondrial import receptor subunit TOM5 homolog
- TOMM6 (translocase of outer mitochondrial membrane 6): Mitochondrial import receptor subunit TOM6 homolog
- TOMM7 (translocase of outer mitochondrial membrane 7): Mitochondrial import receptor subunit TOM7 homolog
- TOMM40 (translocase of outer mitochondrial membrane 40): Mitochondrial import receptor subunit TOM40 homolog
- TOMM20 (translocase of outer mitochondrial membrane 20): Mitochondrial import receptor subunit TOM20 homolog
- TOMM22 (translocase of outer mitochondrial membrane 22): Mitochondrial import receptor subunit TOM22 homolog
